agathic acid
Homo sapiens, Comparative Toxicogenomics Database, MeSH C110795

Agathic acid results in increased activity of protein:
- TRPA1 (PMID 23541125)

Interactions in context:
- Glutathione inhibits the reaction [agathic acid results in increased activity of TRPA1 protein] (PMID 23541125)
